Organism: Arabidopsis thaliana

Receptors in cell-cell communication lists:
AT2G25790: listed by PlantPhoneDB; from literature
AT5G56040: listed by PlantPhoneDB; from literature

Ligand: CLE43
Protein name: CLAVATA3/ESR (CLE)-related protein 43